p130Cas-ER-alpha-cSrc-kinase- PI3-kinase p85-subunit complex

Organism: Homo sapiens

Subunits:
Breast cancer anti-estrogen resistance protein 1 (BCAR1, UniProt P56945). Docking protein which plays a central coordinating role for tyrosine kinase-based signaling related to cell adhesion. Implicated in induction of cell migration. Overexpression confers antiestrogen resistance on breast cancer cells.
Estrogen receptor (ESR1, UniProt P03372). Nuclear hormone receptor. The steroid hormones and their receptors are involved in the regulation of eukaryotic gene expression and affect cellular proliferation and differentiation in target tissues. Can activate the transcriptional activity of TFF1
Phosphatidylinositol 3-kinase regulatory subunit alpha (PIK3R1, UniProt P27986). Binds to activated (phosphorylated) protein-Tyr kinases, through its SH2 domain, and acts as an adapter, mediating the association of the p110 catalytic unit to the plasma membrane. Necessary for the insulin-stimulated increase in glucose uptake and glycogen synthesis in insulin-sensitive tissues
Proto-oncogene tyrosine-protein kinase Src (SRC, UniProt P12931), EC 2.7.10.2. ATP + a [protein]-L-tyrosine = ADP + a [protein]-L-tyrosine phosphate